iAM_Pf480: Fatty acid elongation
Organism: Plasmodium falciparum 3D7
2 reactions and 3 genes.
The model file names no subsystems; reactions are grouped by the subsystem or pathway that their identifiers have in BiGG, VMH, KEGG or MetaCyc, so a group may be only a fragment of its pathway.

- 3 H+ + Malonyl CoA + 2 NADPH + Tetradecanoyl-CoA (n-C14:0CoA) -> CO2 + CoA + H2O + 2 NADP+ + Palmitoyl-CoA (n-C16:0CoA) in the cytosol. Fatty acyl CoA synthase  n C160CoA (EC 2.3.1.86), encoded by ELO3 or PF3D7_0605900 or PF3D7_0109300. MetaNetX MNXR99399.
- 3 H+ + Malonyl CoA + 2 NADPH + Palmitoyl-CoA (n-C16:0CoA) -> CO2 + CoA + H2O + 2 NADP+ + Stearoyl-CoA (n-C18:0CoA) in the cytosol. Fatty acyl CoA synthase  n C180CoA (EC 2.3.1.86), encoded by ELO3 or PF3D7_0605900 or PF3D7_0109300. MetaNetX MNXR99405.